Organism: Homo sapiens

Steps, following the curated links (steps without a link are placed after those that make their inputs):

1. Hydrolysis
Reaction: S-Adenosyl-L-homocysteine + H2O => L-Homocysteine + Adenosine
Location: cell
Catalyst: KIAA0828 (AHCYL2) | AHCY | AHCYL1
Leads to: step 7, step 8, step 2

2. Lyase process
Reaction: L-Serine + L-Homocysteine => H2O + L-Cystathionine
Location: cell
Catalyst: CBS
Leads to: step 3

3. Lyase process
Reaction: H2O + L-Cystathionine => 2-Oxo-butanoic acid + L-Cysteine + NH3
Location: cell
Catalyst: CTH
Leads to: step 5, step 4, step 6

4. Oxidation/reduction
Reaction: L-Cysteine + O2 => L-Cysteine-sulfinic acid
Location: cell
Catalyst: CDO1
Where:
  L-Cysteine-sulfinic acid = 3-sulfino-L-alanine
Leads to: step 11, step 12

5. Lyase process
Reaction: L-Cysteine + H2O => Pyruvic acid + NH3 + Hydrogen sulfide
Location: cell
Catalyst: CTH

6. Ligation
Reaction: tRNA(Cys) + L-Cysteine + ATP => Pyrophosphate + L-Cysteinyl-tRNA(Cys) + AMP
Location: cell
Catalyst: CARS (CARS1)
Where:
  L-Cysteinyl-tRNA(Cys) = Cys-tRNA(Cys)

7. Methylation reaction
Reaction: L-Homocysteine + 5-Methyl-tetrahydro-folic acid => L-Tetrahydro-folic acid + L-Methionine
Location: cell
Catalyst: MTR
Leads to: step 10, step 9

8. Methylation reaction
Reaction: Betaine + L-Homocysteine => L-Methionine + N,N-Dimethyl-glycine
Location: cell
Catalyst: BHMT
Where:
  Betaine = glycine betaine
Leads to: step 10, step 9

9. Transference
Reaction: L-Methionine + ATP + H2O => Pyrophosphate + Orthophosphate + S-Adenosyl-L-methionine
Location: cell
Catalyst: MAT I | MAT2A | MAT III
Where:
  MAT I = complex of MAT1A, MAT1A, MAT1A, MAT1A
  MAT III = complex of MAT1A, MAT1A

10. Ligation
Reaction: tRNA(Met) + L-Methionine + ATP => Pyrophosphate + L-Methionyl-tRNA(Met) + AMP
Location: cell
Catalyst: MARS (MARS1)
Where:
  L-Methionyl-tRNA(Met) = Met-tRNA(Met)

11. Lyase process
Reaction: L-Cysteine-sulfinic acid => CO2 + Hypotaurine
Location: cell
Catalyst: CSAD

12. Lyase process
Reaction: L-Cysteine-sulfinic acid => Hypotaurine + CO2
Location: cell
Catalyst: GAD2 | GAD1

13. Lyase process
Reaction: L-Cysteic acid => CO2 + Taurine
Location: cell
Catalyst: CSAD

14. Lyase process
Reaction: L-Cysteic acid => CO2 + Taurine
Location: cell
Catalyst: GAD1 | GAD2

15. Transference
Reaction: Hydrogen cyanide + 3-Mercapto-pyruvic acid => Pyruvic acid + Thiocyanic acid
Location: cell
Catalyst: MPST

16. Lyase process
Reaction: L-Cystine + H2O => NH3 + Pyruvic acid + Thiocysteine
Location: cell
Catalyst: CTH
Where:
  Thiocysteine = 3-disulfanyl-L-alanine

Genes (sub-pathways included) (23): AHCY, AHCYL1, AHCYL2, BAAT, BHMT, CARS1, CBS, CDO1, CSAD, CTH, GAD1, GAD2, GOT1, GOT2, LDHA, LDHAL6B, LDHB, LDHC, MARS1, MAT1A, MAT2A, MPST, MTR

These steps make up the pathway: Methionine and Cysteine metabolism ( Methionine and Cysteine metabolism )
INOH (Pathway Commons 12) MI0036050; GO: obsolete cysteine metabolic process (GO:0006534), L-methionine metabolic process (GO:0006555)

Contains the pathways:
- 2-Oxo-glutaric acid + L-Cysteine-sulfinic acid = L-Glutamic acid + 3-Sulfinyl-pyruvic acid ( Methionine and Cysteine metabolism ) (followed by: ; )
- 2-Oxo-glutaric acid + L-Cysteic acid = L-Glutamic acid + 3-Sulfo-pyruvic acid ( Methionine and Cysteine metabolism ) (followed by: ; )
- 2-Oxo-glutaric acid + L-Cysteine = L-Glutamic acid + 3-Mercapto-pyruvic acid ( Methionine and Cysteine metabolism ) (followed by: )
- NAD+ + 3-Mercapto-lactic acid = NADH + 3-Mercapto-pyruvic acid ( Methionine and Cysteine metabolism ) (followed by: )
- Choloyl-CoA + Taurine = CoA + Taurocholic acid ( Methionine and Cysteine metabolism )